ZNF697 (Homo sapiens): relations recorded in Comparative Toxicogenomics Database
This database curates links between chemicals and genes. Its gene-to-gene pairs are inferred by rule, often only because both genes are linked to the same chemical, so the cited papers may not show a direct effect.

ZNF697 has its expression controlled by TGFB1 [PMID 30165855].
ZNF697 is affected by 17beta-estradiol [PMID 30165855]; 17beta-hydroxy-5alpha-androstan-3-one [PMID 29581250]; 2,2',4,4',5,5'-hexachlorobiphenyl [PMID 23146750]; 2,2',4,4'-Tetrabromodiphenyl ether [PMID 23146750]; 3,3',4,4',5-pentachlorobiphenyl [PMID 23146750]; CGP 52608 [PMID 28238834]; FR900359 [PMID 37730182]; N(alpha)-methyl-L-tryptophan [PMID 31054353]; Resveratrol [PMID 23557933]; S-(1,2-dichlorovinyl)-L-cysteine [PMID 33725128]; aflatoxin B1 [PMID 22100608]; aristolochic acid A [PMID 33212167]; benzo[a]pyrene [PMID 27901495]; bisphenol A [PMID 23146750, 25181051]; calcitriol [PMID 16002434]; cisplatin [PMID 27392435]; crocidolite asbestos [PMID 25757056]; cyclosporin A [PMID 20106945, 25562108]; doxorubicin [PMID 29803840]; ethyl methanesulfonate [PMID 23649840]; iron dichloride [PMID 35984750]; methylmercury chloride [PMID 28001369]; naphthoquinone [PMID 23811387]; paracetamol [PMID 21420995, 29067470]; perfluorooctanoic acid [PMID 23146750].
ZNF697 is affected by sunitinib [PMID 31533062]; temozolomide [PMID 31758290]; trichostatin A [PMID 28542535]; urethane [PMID 28818685]; valproic acid [PMID 23179753, 25979313, 29154799].
ZNF697 is in a complex with RORA.